mmu-miR-410-5p
Mus musculus, miRTarBase

Content: experimentally tested microRNA to target interactions; genes are those of the organism named

Repressed targets with strong evidence (1):
- Il6 (interleukin 6): ELISA, Immunohistochemistry, Luciferase reporter assay, qRT-PCR, Western blot; PMID 27028192
